Ortholog: protein C8orf37
KEGG ortholog K25226
Symbol: C8ORF37

Diseases
Bardet-Biedl syndrome (H00418)
Cone-rod dystrophy and cone dystrophy (H00481)
Retinitis pigmentosa (H00527)

Functional classification
KEGG Orthology (KO) > Brite Hierarchies > Protein families: signaling and cellular processes > Cilium and associated proteins
Cilium and associated proteins > Primary cilia and associated proteins > Other primary cilia associated proteins

Genes in model organisms
Homo sapiens (human): CFAP418
Mus musculus (house mouse): Cfap418
Rattus norvegicus (rat): Cfap418
Danio rerio (zebrafish): cfap418

References
Estrada-Cuzcano A et al. Mutations in C8orf37, encoding a ciliary protein, are associated with autosomal-recessive retinal dystrophies with early macular involvement. Am J Hum Genet 90:102-9 (2012) doi:10.1016/j.ajhg.2011.11.015
